Schematic presentation of the regulated metabolic pathways under carotenoid production conditions in Dunaliella strain AL-1
Proteomic Analysis of the Chlorophyta Dunaliella New Strain AL-1 Revealed Global Changes of Metabolism during High Carotenoid Production. Faten Ben Amor, et al. Mar Drugs. 2017 Sep;15(9):293. PMC5618432, Figure 3

Schematic presentation of the regulated metabolic pathways under carotenoid production conditions in Dunaliella strain AL-1. Red dotted arrows indicate the down regulated enzymes while green thick arrows show the up regulated enzyme identified in this work. Blue boxes denote pathway names.
